MNXR192147: (6S)-6-Hydroxyhyoscyamine,2-oxoglutarate oxidoreductase (epoxide-forming)

Reaction: Anisodamine + 2-oxoglutarate + O2 = CO2 + succinate + scopolamine + H2O
Mass and charge balanced.
Compounds:
- Anisodamine (MNXM1106052; chebi:2735), C17H23NO4, charge 0, SMILES CN1C2C[C@H](OC(=O)[C@@H](CO)C3=CC=CC=C3)CC1[C@@H](O)C2
- 2-oxoglutarate (MNXM1368744; chebi:16810), C5H4O5, charge -2, SMILES O=C([O-])CCC(=O)C(=O)[O-]
- O2 (MNXM735438; chebi:15379), O2, charge 0, SMILES O=O
- CO2 (MNXM13; chebi:16526), CO2, charge 0, SMILES O=C=O
- succinate (MNXM25; chebi:30031), C4H4O4, charge -2, SMILES O=C([O-])CCC(=O)[O-]
- scopolamine (MNXM4105; chebi:16794), C17H21NO4, charge 0, SMILES CN1[C@@H]2C[C@@H](OC(=O)[C@H](CO)C3=CC=CC=C3)C[C@H]1[C@@H]1O[C@@H]12
- H2O (WATER; mnx:WATER), H2O, charge 0, SMILES [H]O[H]
EC numbers: 1.14.11.14 (Transferred entry: 1.14.20.13)

The same reaction in each source database:
- ModelSEED rxn15422 ((6S)-6-Hydroxyhyoscyamine,2-oxoglutarate oxidoreductase (epoxide-forming); R03737): O2 + 2-Oxoglutarate + Anisodamine = H2O + CO2 + Succinate + Scopolamine
